A lipid-related gene of Homo sapiens (LIPID MAPS Proteome Database).

GO process: DNA damage response, signal transduction by p53 class mediator resulting in cell cycle arrest (TAS); apoptotic process (TAS); negative regulation of cell proliferation (TAS)
GO component: anchored component of membrane (IEA); extrinsic component of membrane (TAS); plasma membrane (TAS)
Domains: CD59 antigen, conserved site; Ly-6 antigen / uPA receptor -like

This is GML, glycosylphosphatidylinositol anchored molecule like (Homo sapiens).